A human signalling or metabolic network element (an asterisk marks a variant)

[Definition]
(CCL3,CCL5,CCL7,CCL8,CCL13,CCL14,CCL15,CCL16,CCL23) -> CCR1

[Steps]
Step 1: (CCL3,CCL5,CCL7,CCL8,CCL13,CCL14,CCL15,CCL16,CCL23) activates CCR1.

[Genes]
- CCL3; C-C motif chemokine ligand 3 (GeneID 6348)
- CCL5; C-C motif chemokine ligand 5 (GeneID 6352)
- CCL7; C-C motif chemokine ligand 7 (GeneID 6354)
- CCL8; C-C motif chemokine ligand 8 (GeneID 6355)
- CCL13; C-C motif chemokine ligand 13 (GeneID 6357)
- CCL14; C-C motif chemokine ligand 14 (GeneID 6358)
- CCL15; C-C motif chemokine ligand 15 (GeneID 6359)
- CCL16; C-C motif chemokine ligand 16 (GeneID 6360)
- CCL23; C-C motif chemokine ligand 23 (GeneID 6368)
- CCR1; C-C motif chemokine receptor 1 (GeneID 1230)

Name of this network: CCL3/5/7/8/13/14/15/16/23 to CCR1 signaling
KEGG network element N01166, Homo sapiens
Type: Reference

[Network maps]
- Cytokine-cytokine receptor interaction (viruses) (nt06150)

[Pathways]
- Cytokine-cytokine receptor interaction (hsa04060)

[References]
- Turner MD et al. Cytokines and chemokines: At the crossroads of cell signalling and inflammatory disease. Biochim Biophys Acta 1843:2563-2582 (2014) doi:10.1016/j.bbamcr.2014.05.014
